# PDE8A-UNC119 complex

Organism: Homo sapiens
Source: CORUM
Cell line: HEK293 cells, HCT116 cells
Purification: far western blotting; mass spectrometry studies of complexes; flag tag
Reference: PMID 33961781

T cell activation has been shown to induce PDE8, a PDE isoform with 40- to 100-fold greater affinity for cAMP than PDE4. PDE8 regulates rapid Teff cell adhesion and proliferation independent of the inducible cAMP early repressor (ICER). Endothelial cells also express PDE8 (PMID: 20711499). UNC119 was shown to be a binding partner of tumor suppressor Ras-association domain family 6 and to induce apoptosis and cell cycle arrest by MDM2 and p53. UNC119 is similar in structure to lipid-binding proteins like cGMP phosphodiesterase (PDEdelta) and was found to interact with PDE8A (PMID: 29931788, 33961781).

Subunits (2):
- PDE8A (phosphodiesterase 8A): High affinity cAMP-specific and IBMX-insensitive 3',5'-cyclic phosphodiesterase 8A
- UNC119 (unc-119 lipid binding chaperone): Protein unc-119 homolog A

Functions: regulation of cAMP-mediated signaling
Drugs: Inhibition of PDE8 by the PDE inhibitor dipyridamole (DP) activates cAMP signaling and suppresses two major integrins involved in Teff cell adhesion (PMID: 20711499).
